Menaquinone biosynthesis in Escherichia coli O17:K52:H18 (strain UMN026 / ExPEC)

Class: Quinol/quinone metabolism

Member: o-succinylbenzoate synthase, gene menC (ECUMN_2604), UniProt B7N5M7, EC 4.2.1.113
  (1R,6R)-6-hydroxy-2-succinyl-cyclohexa-2,4-diene-1-carboxylate = 2-succinylbenzoate + H2O [RHEA:10196]
  Cofactors: a divalent metal cation
  Function: Converts 2-succinyl-6-hydroxy-2,4-cyclohexadiene-1-carboxylate (SHCHC) to 2-succinylbenzoate (OSB).
  Evidence for the pathway: by sequence model
Member: 2-succinyl-5-enolpyruvyl-6-hydroxy-3-cyclohexene-1-carboxylate synthase, gene menD (ECUMN_2607), UniProt B7N5N0, EC 2.2.1.9
  isochorismate + 2-oxoglutarate + H(+) = 5-enolpyruvoyl-6-hydroxy-2-succinyl-cyclohex-3-ene-1-carboxylate + CO2 [RHEA:25593]
  Cofactors: Mg(2+), Mn(2+), thiamine diphosphate
  Evidence for the pathway: by sequence model
Member: 2-succinyl-6-hydroxy-2,4-cyclohexadiene-1-carboxylate synthase, gene menH (ECUMN_2606), UniProt B7N5M9, EC 4.2.99.20
  5-enolpyruvoyl-6-hydroxy-2-succinyl-cyclohex-3-ene-1-carboxylate = (1R,6R)-6-hydroxy-2-succinyl-cyclohexa-2,4-diene-1-carboxylate + pyruvate [RHEA:25597]
  Function: Catalyzes a proton abstraction reaction that results in 2,5-elimination of pyruvate from 2-succinyl-5-enolpyruvyl-6-hydroxy-3-cyclohexene-1-carboxylate (SEPHCHC) and the formation of 2-succinyl-6-hydroxy-2,4-cyclohexadiene-1-carboxylate (SHCHC).
  Evidence for the pathway: by sequence model

Sub-pathway: menaquinol from 1,4-dihydroxy-2-naphthoate
Step 2 of 2: Ubiquinone/menaquinone biosynthesis C-methyltransferase UbiE, gene ubiE (ECUMN_4359), UniProt B7NFD6, EC 2.1.1.163, 2.1.1.201
  a 2-demethylmenaquinol + S-adenosyl-L-methionine = a menaquinol + S-adenosyl-L-homocysteine + H(+) [RHEA:42640]
  a 2-methoxy-6-(all-trans-polyprenyl)benzene-1,4-diol + S-adenosyl-L-methionine = a 5-methoxy-2-methyl-3-(all-trans-polyprenyl)benzene-1,4-diol + S-adenosyl-L-homocysteine + H(+) [RHEA:28286]
  Function: Methyltransferase required for the conversion of demethylmenaquinol (DMKH2) to menaquinol (MKH2) and the conversion of 2-polyprenyl-6-methoxy-1,4-benzoquinol (DDMQH2) to 2-polyprenyl-3-methyl-6-methoxy-1,4-benzoquinol (DMQH2).
  Evidence for the pathway: by sequence model
